Relations of Homo sapiens TRD in Comparative Toxicogenomics Database, through Pathway Commons

TRD is affected by valproic acid [PMID 27188386]; vorinostat [PMID 27188386].